# 10-Carboxy-13-deoxycarminomycin <=> 13-Deoxycarminomycin + CO2
KEGG reaction R06686

Equation
10-Carboxy-13-deoxycarminomycin <=> 13-Deoxycarminomycin + CO2

Compounds
CO2 (C00011, CO2)
10-Carboxy-13-deoxycarminomycin (C12427, C27H29NO11)
13-Deoxycarminomycin (C12428, C26H29NO9)

Substrate-product pairs
10-Carboxy-13-deoxycarminomycin / 13-Deoxycarminomycin (RC01673)

Pathways
Biosynthesis of type II polyketide products (map01057)
Biosynthesis of secondary metabolites (map01110)

Orthologs
10-carbomethoxy-13-deoxycarminomycin esterase (dnrP, dauP, K15953)

Comment
10-carbomethoxy-13-deoxycarminomycin esterase, dnrP
